Folate biosynthesis

ModelSEED model template for Gram-negative bacteria, version 7. Each reaction is followed by the functional roles that bring it into a model.

H2O + GTP => Formamidopyrimidine nucleoside triphosphate (rxn00302; conditional)
  requires: GTP cyclohydrolase I (EC 3.5.4.16) type 1 OR GTP cyclohydrolase I (EC 3.5.4.16) type 2
H2O + Formamidopyrimidine nucleoside triphosphate <=> Formate + H+ + 2,5-Diaminopyrimidine nucleoside triphosphate (rxn03419; conditional)
  requires: GTP cyclohydrolase I (EC 3.5.4.16) type 1 OR GTP cyclohydrolase I (EC 3.5.4.16) type 2
2,5-Diaminopyrimidine nucleoside triphosphate <=> 2,5-Diamino-6-(5'-triphosphoryl-3',4'-trihydroxy-2'-oxopentyl)- amino-4-oxopyrimidine (rxn03421; conditional)
  requires: GTP cyclohydrolase I (EC 3.5.4.16) type 1 OR GTP cyclohydrolase I (EC 3.5.4.16) type 2 OR Adenine deaminase (EC 3.5.4.2)
2,5-Diamino-6-(5'-triphosphoryl-3',4'-trihydroxy-2'-oxopentyl)- amino-4-oxopyrimidine => H2O + 7,8-Dihydroneopterin 3'-triphosphate (rxn03174; conditional)
  requires: GTP cyclohydrolase I (EC 3.5.4.16) type 1 OR GTP cyclohydrolase I (EC 3.5.4.16) type 2 OR GTP cyclohydrolase 1 type 2 homolog YbgI
7,8-Dihydroneopterin 3'-triphosphate <=> Triphosphate + 6-Pyruvoyltetrahydropterin (rxn02986; conditional)
  requires: 6-pyruvoyl tetrahydrobiopterin synthase (EC 4.2.3.12)
NADP + 6-Lactoyl-5,6,7,8-tetrahydropterin <=> NADPH + H+ + 6-Pyruvoyltetrahydropterin (rxn02985; conditional)
  requires: Sepiapterin reductase (EC 1.1.1.153)
L-Glutamine + Chorismate <=> L-Glutamate + ADC (rxn01257; conditional)
  requires: Para-aminobenzoate synthase, amidotransferase component (EC 2.6.1.85) AND Para-aminobenzoate synthase, aminase component (EC 2.6.1.85)
ATP + L-Glutamate + Tetrahydrofolate => ADP + Phosphate + H+ + THF-L-glutamate (rxn00689; conditional)
  requires: Alternative Folylglutamate Synthase OR Folylpolyglutamate synthase (EC 6.3.2.17)
NADH + H+ + Dihydrobiopterin <=> NAD + Tetrahydrobiopterin (rxn01313; conditional)
  requires: Dihydropteridine reductase (EC 1.5.1.34) OR 6,7-dihydropteridine reductase (EC 1.5.1.34)
NADPH + H+ + Dihydrobiopterin <=> NADP + Tetrahydrobiopterin (rxn01314; conditional)
  requires: Dihydropteridine reductase (EC 1.5.1.34) OR 6,7-dihydropteridine reductase (EC 1.5.1.34)
NADP + Tetrahydrobiopterin <=> NADPH + H+ + 6-Lactoyl-5,6,7,8-tetrahydropterin (rxn01324; conditional)
  requires: Sepiapterin reductase (EC 1.1.1.153)
NADP + H4MPT <=> NADPH + H+ + 7,8-Dihydromethanopterin (rxn02430; conditional)
  requires: dihydromethanopterin reductase [NAD(P)+] (EC 1.5.1.47)
2 NADP + Base Q <=> 2 NADPH + 3 H+ + 7-Cyano-7-deazaguanine (rxn07436; conditional)
  requires: NADPH-dependent 7-cyano-7-deazaguanine reductase (EC 1.7.1.13)
ATP + L-Glutamate + Dihydropteroate => ADP + Phosphate + H+ + Dihydrofolate (rxn01603; conditional)
  requires: Alternative Folylglutamate Synthase OR (Folylpolyglutamate synthase (EC 6.3.2.17) AND Dihydrofolate synthase (EC 6.3.2.12))
ABEE + 6-hydroxymethyl dihydropterin <=> H2O + Dihydropteroate (rxn02200; conditional)
  requires: Dihydropteroate synthase (EC 2.5.1.15) OR 2-amino-4-hydroxy-6-hydroxymethyldihydropteridine pyrophosphokinase (EC 2.7.6.3) OR Dihydropteroate synthase type-2 (EC 2.5.1.15)
ABEE + 2-Amino-4-hydroxy-6-hydroxymethyl-7-8-dihydropteridinediphosphate => PPi + H+ + Dihydropteroate (rxn02201; conditional)
  requires: Dihydropteroate synthase (EC 2.5.1.15) OR 2-amino-4-hydroxy-6-hydroxymethyldihydropteridine pyrophosphokinase (EC 2.7.6.3) OR Dihydropteroate synthase type-2 (EC 2.5.1.15)
ATP + 6-hydroxymethyl dihydropterin => AMP + H+ + 2-Amino-4-hydroxy-6-hydroxymethyl-7-8-dihydropteridinediphosphate (rxn02503; conditional)
  requires: 2-amino-4-hydroxy-6-hydroxymethyldihydropteridine pyrophosphokinase (EC 2.7.6.3) OR 2-amino-4-hydroxy-6- hydroxymethyldihydropteridine pyrophosphokinase
Dihydroneopterin <=> Glycolaldehyde + 6-hydroxymethyl dihydropterin (rxn02504; conditional)
  requires: Dihydroneopterin aldolase (EC 4.1.2.25) OR Putative dihydroneopterin aldolase protein (EC 4.1.2.25)
3 H2O + 7,8-Dihydroneopterin 3'-triphosphate => 3 Phosphate + 3 H+ + Dihydroneopterin (rxn03167; conditional)
  requires: Alkaline phosphatase (EC 3.1.3.1) OR Putative DHNTP pyrophosphatase OR putative alkaline phosphatase OR similar to alkaline phosphatase phoA( EC:3.1.3.1 ) OR Alkaline phosphatase D OR probable alkaline phosphatase D [Precursor]( EC:3.1.3.1 ) OR secreted alkaline phosphatase OR phosphodiesterase/alkaline phosphatase D OR putative secreted alkaline phosphatase OR alkaline phosphatase OR alkaline phosphatase, putative
H2O + Dihydroneopterin phosphate => Phosphate + Dihydroneopterin (rxn03168; conditional)
  requires: Dihydroneopterin triphosphate pyrophosphohydolase
H2O + 7,8-Dihydroneopterin 3'-triphosphate => PPi + 2 H+ + Dihydroneopterin phosphate (rxn03173; conditional)
  requires: Dihydroneopterin triphosphate pyrophosphohydolase OR Dihydroneopterin triphosphate pyrophosphohydolase type 2 OR Dihydroneopterin triphosphate pyrophosphohydrolase type 2
2 S-Adenosyl-L-methionine + 2,5-Diamino-6-(5'-triphosphoryl-3',4'-trihydroxy-2'-oxopentyl)- amino-4-oxopyrimidine <=> H2O + 2 S-Adenosyl-homocysteine + 2 H+ + 6-(3'-Triphosphoryl-1'-methylglyceryl)-7-methyl-7,8-dihydrobiopterin (rxn03471; gapfilling)
ADC => Pyruvate + H+ + ABEE (rxn03841; conditional)
  requires: Aminodeoxychorismate lyase (EC 4.1.3.38)
ATP + L-Glutamate + H4MPT => ADP + Phosphate + H+ + tetrahydrosarcinapterin (rxn10543; conditional)
H2O + 7,8-Dihydroneopterin 3'-triphosphate <=> H+ + Acetaldehyde + Triphosphate + 6-Carboxy-5,6,7,8-tetrahydropterin (rxn16806; conditional)
  requires: 6-carboxy-5,6,7,8-tetrahydropterin synthase (EC 4.1.2.50)
H+ + 6-Carboxy-5,6,7,8-tetrahydropterin => NH3 + 7-Carboxy-7-carbaguanine (rxn39964; conditional)
  requires: 7-carboxy-7-deazaguanine synthase (EC 4.3.99.3)
ATP + NH3 + 7-Carboxy-7-carbaguanine => H2O + ADP + Phosphate + H+ + 7-Cyano-7-deazaguanine (rxn16824; conditional)
  requires: 7-cyano-7-deazaguanine synthase (EC 6.3.4.20)